Organism: Homo sapiens
Source: PhosphoSitePlus regulatory sites

Modified sites with a known effect (1):
- Y254 phosphorylation: SKSWWKKyCCFV___ | function: molecular association, regulation; intracellular localization; activity, inhibited | process: cytoskeletal reorganization; cell growth, altered | protein binding: PAK1 (disrupted) | PMID 20547754

Protein: RHOU (ras homolog family member U)
Protein type: G protein; G protein, monomeric; G protein, monomeric, Rho; Motility/polarity/chemotaxis
UniProt: Q7L0Q8
